6-phosphogluconolactonase
Rhea reaction RHEA:12556

Enzyme classification: EC 3.1.1.31, 6-phosphogluconolactonase
Equation: 6-phospho-D-glucono-1,5-lactone + H2O = 6-phospho-D-gluconate + H(+)
Left side:
- 6-phospho-D-glucono-1,5-lactone [6-O-phosphonato-D-glucono-1,5-lactone(2−)]: CHEBI:57955; formula C6H9O9P, charge -2; SMILES O=C1O[C@H](COP(=O)([O-])[O-])[C@@H](O)[C@H](O)[C@H]1O
- H2O [water]: CHEBI:15377; formula H2O, charge 0; SMILES O
Right side:
- 6-phospho-D-gluconate [6-phosphonatooxy-D-gluconate]: CHEBI:58759; formula C6H10O10P, charge -3; SMILES O=C([O-])[C@H](O)[C@@H](O)[C@H](O)[C@H](O)COP(=O)([O-])[O-]
- H(+) [hydron]: CHEBI:15378; formula H, charge 1; SMILES [H+]
Reaction SMILES (left to right): O=C1O[C@H](COP(=O)([O-])[O-])[C@@H](O)[C@H](O)[C@H]1O.[H]O[H]>>O=C([O-])[C@H](O)[C@@H](O)[C@H](O)[C@H](O)COP(=O)([O-])[O-].[H+]
Status: approved, chemically balanced.
Gene Ontology function: GO:0017057 6-phosphogluconolactonase activity
Cross-references: EcoCyc 6PGLUCONOLACT-RXN; MetaCyc 6PGLUCONOLACT-RXN; Reactome R-HSA-71296.6; KEGG R02035

Enzymes curated in Swiss-Prot (130 proteins, 117 organisms):
- Arabidopsis thaliana (Mouse-ear cress): PGL3, 6-phosphogluconolactonase 3, chloroplastic (Q84WW2; experimental; PMID:19457984); PGL5, Probable 6-phosphogluconolactonase 5 (Q8LEV7; by similarity); PGL2, Probable 6-phosphogluconolactonase 2 (Q8LG70; by similarity); PGL4, Probable 6-phosphogluconolactonase 4 (Q9FIN1; by similarity); PGL1, Probable 6-phosphogluconolactonase 1 (Q9LMX8; by similarity)
- Bacillus subtilis (strain 168): pgl, 6-phosphogluconolactonase (O34499; experimental; PMID:22960854)
- Escherichia coli (strain K12): pgl, 6-phosphogluconolactonase (P52697; experimental; PMID:15576773)
- Homo sapiens (Human): PGLS, 6-phosphogluconolactonase (O95336; experimental; PMID:10518023); H6PD, GDH/6PGL endoplasmic bifunctional protein (O95479; physiological direction left-to-right; by similarity)
- Mus musculus (Mouse): H6pd, GDH/6PGL endoplasmic bifunctional protein (Q8CFX1; physiological direction left-to-right; experimental; PMID:12831846); Pgls, 6-phosphogluconolactonase (Q9CQ60)
- Plasmodium falciparum (isolate 3D7): GluPho, Bifunctional glucose-6-phosphate 1-dehydrogenase/6-phosphogluconolactonase (Q8IKU0; experimental; PMID:21443518)
- Saccharomyces cerevisiae (strain ATCC 204508 / S288c) (Baker's yeast): SOL3, 6-phosphogluconolactonase 3 (P38858; experimental; PMID:15454531); SOL4, 6-phosphogluconolactonase 4 (P53315; experimental; PMID:15454531)
- Aggregatibacter actinomycetemcomitans (Actinobacillus actinomycetemcomitans) (Haemophilus actinomycetemcomitans): pgl, 6-phosphogluconolactonase (P70715)
- Blochmanniella floridana: pgl, 6-phosphogluconolactonase (Q7VR81; by sequence model)
- Blochmanniella pennsylvanica (strain BPEN): pgl, 6-phosphogluconolactonase (Q492W6; by sequence model)
- Borreliella burgdorferi (strain ATCC 35210 / DSM 4680 / CIP 102532 / B31) (Borrelia burgdorferi): pgl, 6-phosphogluconolactonase (O51240)
- Bos taurus (Bovine): PGLS, 6-phosphogluconolactonase (Q2TBQ8)
- Buchnera aphidicola subsp. Acyrthosiphon pisum (strain 5A): pgl, 6-phosphogluconolactonase (B8D985; by sequence model)
- Buchnera aphidicola subsp. Acyrthosiphon pisum (strain APS) (Acyrthosiphon pisum symbiotic bacterium): pgl, 6-phosphogluconolactonase (P57380; by sequence model)
- Buchnera aphidicola subsp. Acyrthosiphon pisum (strain Tuc7): pgl, 6-phosphogluconolactonase (B8D7I7; by sequence model)
- Buchnera aphidicola subsp. Baizongia pistaciae (strain Bp): pgl, 6-phosphogluconolactonase (Q89AK3; by sequence model)
- Buchnera aphidicola subsp. Schizaphis graminum (strain Sg): pgl, 6-phosphogluconolactonase (Q8K9N9; by sequence model)
- Caenorhabditis elegans: Y57G11C.3, Putative 6-phosphogluconolactonase (O18229)
- Caulobacter vibrioides (strain ATCC 19089 / CIP 103742 / CB 15) (Caulobacter crescentus): pgl, 6-phosphogluconolactonase (Q9A6N1)
- Chlamydia muridarum (strain MoPn / Nigg): pgl, 6-phosphogluconolactonase (Q9PKK7)
- Chlamydia pneumoniae (Chlamydophila pneumoniae): pgl, 6-phosphogluconolactonase (Q9Z8U5)
- Chlamydia trachomatis serovar D (strain ATCC VR-885 / DSM 19411 / UW-3/Cx): pgl, 6-phosphogluconolactonase (O84189)
- Citrobacter koseri (strain ATCC BAA-895 / CDC 4225-83 / SGSC4696): pgl, 6-phosphogluconolactonase (A8AJ27; by sequence model)
- Cronobacter sakazakii (strain ATCC BAA-894) (Enterobacter sakazakii): pgl, 6-phosphogluconolactonase (A7MIZ2; by sequence model)
- Dictyostelium discoideum (Social amoeba): pgl, Probable 6-phosphogluconolactonase (Q54CJ3)
- Drosophila melanogaster (Fruit fly): Pgls, Probable 6-phosphogluconolactonase (Q9VZ64; by similarity)
- Enterobacter sp. (strain 638): pgl, 6-phosphogluconolactonase (A4W8A9; by sequence model)
- Erwinia tasmaniensis (strain DSM 17950 / CFBP 7177 / CIP 109463 / NCPPB 4357 / Et1/99): pgl, 6-phosphogluconolactonase (B2VBU3; by sequence model)
- Escherichia coli (strain 55989 / EAEC): pgl, 6-phosphogluconolactonase (B7LB75; by sequence model)
- Escherichia coli (strain ATCC 8739 / DSM 1576 / NBRC 3972 / NCIMB 8545 / WDCM 00012 / Crooks): pgl, 6-phosphogluconolactonase (B1IXL9; by sequence model)
- Escherichia coli (strain K12 / DH10B): pgl, 6-phosphogluconolactonase (B1X797; by sequence model)
- Escherichia coli (strain K12 / MC4100 / BW2952): pgl, 6-phosphogluconolactonase (C4ZXT8; by sequence model)
- Escherichia coli (strain SE11): pgl, 6-phosphogluconolactonase (B6I7S1; by sequence model)
- Escherichia coli (strain SMS-3-5 / SECEC): pgl, 6-phosphogluconolactonase (B1LM58; by sequence model)
- Escherichia coli (strain UTI89 / UPEC): pgl, 6-phosphogluconolactonase (Q1REG3; by sequence model)
- Escherichia coli O127:H6 (strain E2348/69 / EPEC): pgl, 6-phosphogluconolactonase (B7ULP0; by sequence model)
- Escherichia coli O139:H28 (strain E24377A / ETEC): pgl, 6-phosphogluconolactonase (A7ZJE2; by sequence model)
- Escherichia coli O157:H7: pgl, 6-phosphogluconolactonase (Q8X926; by sequence model)
- Escherichia coli O157:H7 (strain EC4115 / EHEC): pgl, 6-phosphogluconolactonase (B5YRG5; by sequence model)
- Escherichia coli O17:K52:H18 (strain UMN026 / ExPEC): pgl, 6-phosphogluconolactonase (B7NA10; by sequence model)
- Escherichia coli O1:K1 / APEC: pgl, 6-phosphogluconolactonase (A1A909; by sequence model)
- Escherichia coli O45:K1 (strain S88 / ExPEC): pgl, 6-phosphogluconolactonase (B7MGM4; by sequence model)
- Escherichia coli O6:H1 (strain CFT073 / ATCC 700928 / UPEC): pgl, 6-phosphogluconolactonase (Q8FJR2; by sequence model)
- Escherichia coli O6:K15:H31 (strain 536 / UPEC): pgl, 6-phosphogluconolactonase (Q0TJT3; by sequence model)
- Escherichia coli O7:K1 (strain IAI39 / ExPEC): pgl, 6-phosphogluconolactonase (B7NNI9; by sequence model)
- Escherichia coli O8 (strain IAI1): pgl, 6-phosphogluconolactonase (B7M6D0; by sequence model)
- Escherichia coli O81 (strain ED1a): pgl, 6-phosphogluconolactonase (B7MPQ2; by sequence model)
- Escherichia coli O9:H4 (strain HS): pgl, 6-phosphogluconolactonase (A7ZY23; by sequence model)
- Escherichia fergusonii (strain ATCC 35469 / DSM 13698 / CCUG 18766 / IAM 14443 / JCM 21226 / LMG 7866 / NBRC 102419 / NCTC 12128 / CDC 0568-73): pgl, 6-phosphogluconolactonase (B7LJZ2; by sequence model)
- Formosa agariphila (strain DSM 15362 / KCTC 12365 / LMG 23005 / KMM 3901 / M-2Alg 35-1): pgl, 6-phosphogluconolactonase (T2KMF9; by similarity)
- Haemophilus influenzae (strain ATCC 51907 / DSM 11121 / KW20 / Rd): pgl, 6-phosphogluconolactonase (Q57039)
- Helicobacter pylori (strain ATCC 700392 / 26695) (Campylobacter pylori): pgl, 6-phosphogluconolactonase (O25730)
- Helicobacter pylori (strain J99 / ATCC 700824) (Campylobacter pylori J99): pgl, 6-phosphogluconolactonase (Q9ZKB1)
- Klebsiella pneumoniae subsp. pneumoniae (strain ATCC 700721 / MGH 78578): pgl, 6-phosphogluconolactonase (A6T6J6; by sequence model)
- Klebsiella variicola (strain 342) (Klebsiella pneumoniae): pgl, 6-phosphogluconolactonase (B5XZA0; by sequence model)
- Mesorhizobium japonicum (strain LMG 29417 / CECT 9101 / MAFF 303099) (Mesorhizobium loti (strain MAFF 303099)): pgl, 6-phosphogluconolactonase (Q989A3)
- Mycobacterium bovis (strain ATCC BAA-935 / AF2122/97): pgl, 6-phosphogluconolactonase (P63339)
- Mycobacterium leprae (strain TN): pgl, 6-phosphogluconolactonase (Q49700)
- Mycobacterium tuberculosis (strain ATCC 25618 / H37Rv): pgl, 6-phosphogluconolactonase (P9WQP5)
- Mycobacterium tuberculosis (strain CDC 1551 / Oshkosh): pgl, 6-phosphogluconolactonase (P9WQP4)
- Neisseria meningitidis serogroup A / serotype 4A (strain DSM 15465 / Z2491): pgl, 6-phosphogluconolactonase (P63336)
- Neisseria meningitidis serogroup B (strain ATCC BAA-335 / MC58): pgl, 6-phosphogluconolactonase (P63337)
- Nostoc sp. (strain PCC 7120 / SAG 25.82 / UTEX 2576): pgl, 6-phosphogluconolactonase (P46016)
- Oryctolagus cuniculus (Rabbit): H6PD, GDH/6PGL endoplasmic bifunctional protein (P56201; physiological direction left-to-right; by similarity)
- Oryza sativa subsp. indica (Rice): OsI_011697, Probable 6-phosphogluconolactonase 1 (A2XI04); OsI_025867, Probable 6-phosphogluconolactonase 2 (A2YNH4); OsI_30141, Probable 6-phosphogluconolactonase 3, chloroplastic (A2YXS5); OsI_031067, Probable 6-phosphogluconolactonase 4, chloroplastic (A2Z3C4)
- Oryza sativa subsp. japonica (Rice): Os09g0529100, Probable 6-phosphogluconolactonase 4, chloroplastic (Q69NG5); Os07g0604000, Probable 6-phosphogluconolactonase 2 (Q6Z4H0); Os08g0547100, Probable 6-phosphogluconolactonase 3, chloroplastic (Q6Z9C3); Os03g0416500, Probable 6-phosphogluconolactonase 1 (Q75IV7)
- Pectobacterium atrosepticum (strain SCRI 1043 / ATCC BAA-672) (Erwinia carotovora subsp. atroseptica): pgl, 6-phosphogluconolactonase (Q6D7C2; by sequence model)
- Pectobacterium carotovorum subsp. carotovorum (strain PC1): pgl, 6-phosphogluconolactonase (C6DCH7; by sequence model)
- Photorhabdus laumondii subsp. laumondii (strain DSM 15139 / CIP 105565 / TT01) (Photorhabdus luminescens subsp. laumondii): pgl, 6-phosphogluconolactonase (Q7N6R1; by sequence model)
- Pseudomonas aeruginosa (strain ATCC 15692 / DSM 22644 / CIP 104116 / JCM 14847 / LMG 12228 / 1C / PRS 101 / PAO1): pgl, 6-phosphogluconolactonase (Q9X2N2)
- Pseudomonas putida (Arthrobacter siderocapsulatus): pgl, 6-phosphogluconolactonase (Q9EV79)
- Rattus norvegicus (Rat): Pgls, 6-phosphogluconolactonase (P85971; by similarity)
- Rhizobium meliloti (strain 1021) (Ensifer meliloti) (Sinorhizobium meliloti): pgl, 6-phosphogluconolactonase (Q9Z3S1)
- Saccharomyces cerevisiae (strain AWRI1631) (Baker's yeast): SOL3, 6-phosphogluconolactonase 3 (B5VK90)
- Saccharomyces cerevisiae (strain RM11-1a) (Baker's yeast): SOL3, 6-phosphogluconolactonase 3 (B3LSS7)
- Saccharomyces cerevisiae (strain YJM789) (Baker's yeast): SOL3, 6-phosphogluconolactonase 3 (A6ZT71)
- Salmonella agona (strain SL483): pgl, 6-phosphogluconolactonase (B5F063; by sequence model)
- Salmonella arizonae (strain ATCC BAA-731 / CDC346-86 / RSK2980): pgl, 6-phosphogluconolactonase (A9MJH1; by sequence model)
- Salmonella choleraesuis (strain SC-B67): pgl, 6-phosphogluconolactonase (Q57RH2; by sequence model)
- Salmonella dublin (strain CT_02021853): pgl, 6-phosphogluconolactonase (B5FP52; by sequence model)
- Salmonella enteritidis PT4 (strain P125109): pgl, 6-phosphogluconolactonase (B5QX56; by sequence model)
- Salmonella gallinarum (strain 287/91 / NCTC 13346): pgl, 6-phosphogluconolactonase (B5R752; by sequence model)
- Salmonella heidelberg (strain SL476): pgl, 6-phosphogluconolactonase (B4TC39; by sequence model)
- Salmonella newport (strain SL254): pgl, 6-phosphogluconolactonase (B4SZI8; by sequence model)
- Salmonella paratyphi A (strain AKU_12601): pgl, 6-phosphogluconolactonase (B5BC39; by sequence model)
- Salmonella paratyphi A (strain ATCC 9150 / SARB42): pgl, 6-phosphogluconolactonase (Q5PG56; by sequence model)
- Salmonella paratyphi B (strain ATCC BAA-1250 / SPB7): pgl, 6-phosphogluconolactonase (A9MTJ8; by sequence model)
- Salmonella paratyphi C (strain RKS4594): pgl, 6-phosphogluconolactonase (C0PWX3; by sequence model)
- Salmonella schwarzengrund (strain CVM19633): pgl, 6-phosphogluconolactonase (B4TQT0; by sequence model)
- Salmonella typhi: pgl, 6-phosphogluconolactonase (Q8Z8A2; by sequence model)
- Salmonella typhimurium (strain LT2 / SGSC1412 / ATCC 700720): pgl, 6-phosphogluconolactonase (Q8ZQR4; by sequence model)
- Schizosaccharomyces pombe (strain 972 / ATCC 24843) (Fission yeast): SPCC16C4.10, Probable 6-phosphogluconolactonase (O74455)
- Serratia proteamaculans (strain 568): pgl, 6-phosphogluconolactonase (A8GBC1; by sequence model)
- Shigella boydii serotype 18 (strain CDC 3083-94 / BS512): pgl, 6-phosphogluconolactonase (B2TVG3; by sequence model)
- Shigella boydii serotype 4 (strain Sb227): pgl, 6-phosphogluconolactonase (Q324C4; by sequence model)
- Shigella dysenteriae serotype 1 (strain Sd197): pgl, 6-phosphogluconolactonase (Q32EZ9; by sequence model)
- Shigella flexneri: pgl, 6-phosphogluconolactonase (Q83LP7; by sequence model)
- Shigella flexneri serotype 5b (strain 8401): pgl, 6-phosphogluconolactonase (Q0T6J2; by sequence model)
- Shigella sonnei (strain Ss046): pgl, 6-phosphogluconolactonase (Q3Z422; by sequence model)
- Sodalis glossinidius (strain morsitans): pgl, 6-phosphogluconolactonase (Q2NUK0; by sequence model)
- Streptomyces coelicolor (strain ATCC BAA-471 / A3(2) / M145): pgl, 6-phosphogluconolactonase (Q9XAB7)
- Synechocystis sp. (strain ATCC 27184 / PCC 6803 / Kazusa): pgl, 6-phosphogluconolactonase (P74618)
- Thermotoga maritima (strain ATCC 43589 / DSM 3109 / JCM 10099 / NBRC 100826 / MSB8): pgl, 6-phosphogluconolactonase (Q9X0N8)
- Treponema pallidum (strain DSM 117211 / Nichols): pgl, 6-phosphogluconolactonase (O83490)
- Trichophyton mentagrophytes (strain ATCC MYA-4681 / CBS 112371) (Arthroderma benhamiae): ARB_02015, Probable 6-phosphogluconolactonase ARB_02015 (D4B0N9; by similarity)
- Xenorhabdus nematophila (strain ATCC 19061 / DSM 3370 / CCUG 14189 / LMG 1036 / NCIMB 9965 / AN6): pgl, 6-phosphogluconolactonase (Q9RMP7; by sequence model)
- Xylella fastidiosa (strain 9a5c): pgl, 6-phosphogluconolactonase (Q9PEG5)
- Xylella fastidiosa (strain Temecula1 / ATCC 700964): pgl, 6-phosphogluconolactonase (Q87EG7)
- Yersinia enterocolitica serotype O:8 / biotype 1B (strain NCTC 13174 / 8081): pgl, 6-phosphogluconolactonase (A1JS71; by sequence model)
- Yersinia pestis: pgl, 6-phosphogluconolactonase (Q8ZGX4; by sequence model)
- Yersinia pestis (strain Pestoides F): pgl, 6-phosphogluconolactonase (A4TNQ8; by sequence model)
- Yersinia pestis bv. Antiqua (strain Antiqua): pgl, 6-phosphogluconolactonase (Q1C949; by sequence model)
- Yersinia pestis bv. Antiqua (strain Nepal516): pgl, 6-phosphogluconolactonase (Q1CFQ1; by sequence model)
- Yersinia pseudotuberculosis serotype I (strain IP32953): pgl, 6-phosphogluconolactonase (Q66D69; by sequence model)
- Yersinia pseudotuberculosis serotype IB (strain PB1/+): pgl, 6-phosphogluconolactonase (B2K8S8; by sequence model)
- Yersinia pseudotuberculosis serotype O:1b (strain IP 31758): pgl, 6-phosphogluconolactonase (A7FKN1; by sequence model)
- Yersinia pseudotuberculosis serotype O:3 (strain YPIII): pgl, 6-phosphogluconolactonase (B1JSS6; by sequence model)

Literature: PMID:11457850, PMID:14454532
